Pathway figure: Biosynthetic pathway of chlorophyll
Paper: Pigment Biosynthesis and Molecular Genetics of Fruit Color in Pepper. Linlin Wang, et al. Plants (Basel). 2023 Jun;12(11). PMC10255413, F2
Text mining of the figure suggests these Homo sapiens genes: CPOX, PPOX, MGP, POR

Caption: Biosynthetic pathway of chlorophyll. Key enzymes in anthocyanin biosynthetic pathway. GluTR: Glutamyl-tRNA reductase; GSA-AM: Glutamate-1-semialdehyde 2, 1-aminomutase; PBGS: Porphobilinogen synthase; ALAD: 5-Aminolevulinate dehydratase; PBGD: Porphobilinogen deaminase (Hydroxymethylbilane synthase); UROS: Uroporphyrinogen III synthase (Uroporphyrinogen III co-synthase); UROD: Uroporphyrinogen III decarboxylase; CPOX: Coproporphyrinogen III oxidase; PPOX: Protoporphyrinogen oxidase; MgCh: Magnesium chelatase H subunit, Magnesium chelatase I subunit, Magnesium chelatase D subunit; MgPMT: Magnesium proto IX methyltransferase; MgPEC: Mg-protoporphyrin monomethylester; DVR: 3,8-Divinyl protochlorophyllide a 8-vinyl reductase; POR: Protochlorophyllide oxidoreductase; CHLG: Chlorophyll synthase; CAO: Chlorophyllide a oxygenase
